RHEA:21248: RNA-directed RNA polymerase (part 5 of 13)

Enzyme classification: EC 2.7.7.48, RNA-directed RNA polymerase; EC 2.7.7.6, DNA-directed RNA polymerase
Equation: RNA(n) + a ribonucleoside 5'-triphosphate = RNA(n+1) + diphosphate
Participants:
- RNA(n): POLYMER:14527; formula H2O(C5H7O6PR)n, charge (0)(-1)n; polymer of CHEBI:140395
- a ribonucleoside 5'-triphosphate [nucleoside 5'-triphoshate(4−)]: CHEBI:61557; formula C5H8O13P3R, charge -4; SMILES *[C@@H]1O[C@H](COP(=O)([O-])OP(=O)([O-])OP(=O)([O-])[O-])[C@@H](O)[C@H]1O
- RNA(n+1): POLYMER:17342; formula H2O(C5H7O6PR)n+1, charge (0)(-1)n+1; polymer of CHEBI:140395
- diphosphate [diphosphate(3−)]: CHEBI:33019; formula HO7P2, charge -3; SMILES O=P([O-])([O-])OP(=O)([O-])O
Status: approved, chemically balanced.
Gene Ontology function: GO:0034062 5'-3' RNA polymerase activity
Cross-references: EcoCyc DNA-DIRECTED-RNA-POLYMERASE-RXN; MetaCyc DNA-DIRECTED-RNA-POLYMERASE-RXN; MetaCyc RNA-DIRECTED-RNA-POLYMERASE-RXN; KEGG R00444

- Escherichia coli (strain K12): rpoA, DNA-directed RNA polymerase subunit alpha (P0A7Z4); rpoZ, DNA-directed RNA polymerase subunit omega (P0A800); rpoC, DNA-directed RNA polymerase subunit beta' (P0A8T7; by sequence model); rpoB, DNA-directed RNA polymerase subunit beta (P0A8V2)
- Escherichia coli (strain SE11): rpoZ, DNA-directed RNA polymerase subunit omega (B6I3M8; by sequence model); rpoB, DNA-directed RNA polymerase subunit beta (B6I5J7; by sequence model)
- Escherichia coli (strain SMS-3-5 / SECEC): rpoZ, DNA-directed RNA polymerase subunit omega (B1LK86; by sequence model); rpoB, DNA-directed RNA polymerase subunit beta (B1LNT9; by sequence model); rpoC, DNA-directed RNA polymerase subunit beta' (B1LNU0; by sequence model)
- Escherichia coli (strain UTI89 / UPEC): rpoZ, DNA-directed RNA polymerase subunit omega (Q1R4U2; by sequence model); rpoB, DNA-directed RNA polymerase subunit beta (Q1R5V3; by sequence model); rpoC, DNA-directed RNA polymerase subunit beta' (Q1R5V4; by sequence model); rpoA, DNA-directed RNA polymerase subunit alpha (Q1R637; by sequence model)
- Escherichia coli O127:H6 (strain E2348/69 / EPEC): rpoZ, DNA-directed RNA polymerase subunit omega (B7UM71; by sequence model); rpoB, DNA-directed RNA polymerase subunit beta (B7UPE2; by sequence model)
- Escherichia coli O139:H28 (strain E24377A / ETEC): rpoA, DNA-directed RNA polymerase subunit alpha (A7ZSI4; by sequence model); rpoZ, DNA-directed RNA polymerase subunit omega (A7ZTK1; by sequence model); rpoB, DNA-directed RNA polymerase subunit beta (A7ZUK1; by sequence model); rpoC, DNA-directed RNA polymerase subunit beta' (A7ZUK2; by sequence model)
- Escherichia coli O157:H7: rpoA, DNA-directed RNA polymerase subunit alpha (P0A7Z6); rpoZ, DNA-directed RNA polymerase subunit omega (P0A802); rpoC, DNA-directed RNA polymerase subunit beta' (P0A8T8; by sequence model); rpoB, DNA-directed RNA polymerase subunit beta (P0A8V4; by sequence model)
- Escherichia coli O157:H7 (strain EC4115 / EHEC): rpoZ, DNA-directed RNA polymerase subunit omega (B5YWE9; by sequence model); rpoB, DNA-directed RNA polymerase subunit beta (B5Z083; by sequence model)
- Escherichia coli O17:K52:H18 (strain UMN026 / ExPEC): rpoZ, DNA-directed RNA polymerase subunit omega (B7NEV3; by sequence model); rpoB, DNA-directed RNA polymerase subunit beta (B7NFS7; by sequence model)
- Escherichia coli O1:K1 / APEC: rpoA, DNA-directed RNA polymerase subunit alpha (A1AGI6; by sequence model); rpoZ, DNA-directed RNA polymerase subunit omega (A1AHI0; by sequence model); rpoB, DNA-directed RNA polymerase subunit beta (A1AIF9; by sequence model); rpoC, DNA-directed RNA polymerase subunit beta' (A1AIG0; by sequence model)
- Escherichia coli O45:K1 (strain S88 / ExPEC): rpoZ, DNA-directed RNA polymerase subunit omega (B7MFL0; by sequence model); rpoB, DNA-directed RNA polymerase subunit beta (B7MIX3; by sequence model)
- Escherichia coli O6:H1 (strain CFT073 / ATCC 700928 / UPEC): rpoA, DNA-directed RNA polymerase subunit alpha (P0A7Z5); rpoZ, DNA-directed RNA polymerase subunit omega (P0A801); rpoB, DNA-directed RNA polymerase subunit beta (P0A8V3; by sequence model); rpoC, DNA-directed RNA polymerase subunit beta' (Q8FB83; by sequence model)
- Escherichia coli O6:K15:H31 (strain 536 / UPEC): rpoC, DNA-directed RNA polymerase subunit beta' (Q0TA77; by sequence model); rpoB, DNA-directed RNA polymerase subunit beta (Q0TA78; by sequence model); rpoZ, DNA-directed RNA polymerase subunit omega (Q0TBG0; by sequence model); rpoA, DNA-directed RNA polymerase subunit alpha (Q0TCG6; by sequence model)
- Escherichia coli O7:K1 (strain IAI39 / ExPEC): rpoZ, DNA-directed RNA polymerase subunit omega (B7NQ13; by sequence model); rpoB, DNA-directed RNA polymerase subunit beta (B7NRR5; by sequence model)
- Escherichia coli O8 (strain IAI1): rpoZ, DNA-directed RNA polymerase subunit omega (B7M4D4; by sequence model); rpoB, DNA-directed RNA polymerase subunit beta (B7M734; by sequence model)
- Escherichia coli O81 (strain ED1a): rpoB, DNA-directed RNA polymerase subunit beta (B7MRB3; by sequence model); rpoZ, DNA-directed RNA polymerase subunit omega (B7N2X2; by sequence model)
- Escherichia coli O9:H4 (strain HS): rpoA, DNA-directed RNA polymerase subunit alpha (A8A5A0; by sequence model); rpoZ, DNA-directed RNA polymerase subunit omega (A8A6B1; by sequence model); rpoB, DNA-directed RNA polymerase subunit beta (A8A786; by sequence model); rpoC, DNA-directed RNA polymerase subunit beta' (A8A787; by sequence model)
- Escherichia fergusonii (strain ATCC 35469 / DSM 13698 / CCUG 18766 / IAM 14443 / JCM 21226 / LMG 7866 / NBRC 102419 / NCTC 12128 / CDC 0568-73): rpoB, DNA-directed RNA polymerase subunit beta (B7LUL5; by sequence model); rpoZ, DNA-directed RNA polymerase subunit omega (B7LVL1; by sequence model)
- Escherichia phage BZ13 (Bacteriophage BZ13): RNA-directed RNA polymerase beta chain (P09674)
- Eucalyptus globulus subsp. globulus (Tasmanian blue gum): rpoA, DNA-directed RNA polymerase subunit alpha (Q49KW6; by sequence model); rpoB, DNA-directed RNA polymerase subunit beta (Q49L06; by sequence model); rpoC1, DNA-directed RNA polymerase subunit beta' (Q49L07; by sequence model); rpoC2, DNA-directed RNA polymerase subunit beta'' (Q49L08; by sequence model)
- Euglena gracilis: rpoB, DNA-directed RNA polymerase subunit beta (P23579; by sequence model); rpoC1, DNA-directed RNA polymerase subunit beta' (P23580; by similarity); rpoC2, DNA-directed RNA polymerase subunit beta'' (P23581; by similarity); rpoA, DNA-directed RNA polymerase subunit alpha (P48337)
- Euglena granulata: rpoA, DNA-directed RNA polymerase subunit alpha (Q8SL92)
- Euglena longa (Euglenophycean alga) (Astasia longa): rpoB, DNA-directed RNA polymerase subunit beta (P27059; by sequence model); rpoA, DNA-directed RNA polymerase subunit alpha (P34778); rpoC1, DNA-directed RNA polymerase subunit beta' (P58131; by similarity); rpoC2, DNA-directed RNA polymerase subunit beta'' (P58132; by similarity)
- Euglena myxocylindracea: rpoA, DNA-directed RNA polymerase subunit alpha (Q8SL90)
- Euglena stellata: rpoA, DNA-directed RNA polymerase subunit alpha (Q8SL88)
- Euglena viridis (Cercaria viridis): rpoA, DNA-directed RNA polymerase subunit alpha (Q8SL86)
- Euglenaria anabaena (Microalga) (Euglena anabaena): rpoA, DNA-directed RNA polymerase subunit alpha (Q8SL94)
- Euplotoides octocarinatus (Freshwater ciliate) (Euplotes octocarinatus): RPA1, DNA-directed RNA polymerase I subunit RPA1 (P28363); RPB1, DNA-directed RNA polymerase II subunit RPB1 (P28364); RPA2, DNA-directed RNA polymerase I subunit RPA2 (P28365; physiological direction left-to-right; by similarity)
- European bat lyssavirus 1 (strain Bat/Germany/RV9/1968) (EBLV1): L, RNA-directed RNA polymerase L (A4UHQ2; by sequence model)
- European bat lyssavirus 2 (strain Human/Scotland/RV1333/2002) (EBLV2): L, RNA-directed RNA polymerase L (A4UHQ7; by sequence model)
- European brown hare syndrome virus (strain GD) (Ha/LV/EBHSV/GD/1989/FR) (EBHSV-GD): ORF1, Genome polyprotein (Q96725; by sequence model)
- European mountain ash ringspot-associated virus (isolate Sorbus aucuparia) (EMARAV): RdRp, RNA-directed RNA polymerase L (Q6Q305; by sequence model)
- Exiguobacterium artemiae (strain DSM 17290 / CCUG 55495 / CIP 109462 / JCM 13490 / 255-15) (Exiguobacterium sibiricum): rpoC, DNA-directed RNA polymerase subunit beta' (B1YGU3; by sequence model); rpoZ, DNA-directed RNA polymerase subunit omega (B1YIQ5; by sequence model)
- Exiguobacterium sp. (strain ATCC BAA-1283 / AT1b): rpoB, DNA-directed RNA polymerase subunit beta (C4KZQ4; by sequence model); rpoZ, DNA-directed RNA polymerase subunit omega (C4L5X2; by sequence model)
- Fagopyrum esculentum subsp. ancestrale (Wild buckwheat): rpoC2, DNA-directed RNA polymerase subunit beta'' (B2XWN9; by sequence model); rpoC1, DNA-directed RNA polymerase subunit beta' (B2XWP0; by sequence model)
- Feline calicivirus (FCV): Genome polyprotein (N0A3C0; by sequence model)
- Feline calicivirus (strain CFI/68 FIV) (FCV): ORF1, Genome polyprotein (P27407; by sequence model)
- Feline calicivirus (strain Cat/United States/Urbana/1960) (FCV): ORF1, Genome polyprotein (Q66914; by sequence model)
- Feline calicivirus (strain F9) (FCV): ORF1, Genome polyprotein (P27409; by sequence model)
- Feline calicivirus (strain Japanese F4) (FCV): ORF1, Genome polyprotein (P27408; by sequence model)
- Feline coronavirus (strain FIPV WSU-79/1146) (FCoV): rep, Replicase polyprotein 1ab (Q98VG9)
- Fervidobacterium nodosum (strain ATCC 35602 / DSM 5306 / Rt17-B1): rpoA, DNA-directed RNA polymerase subunit alpha (A7HM24; by sequence model); rpoC, DNA-directed RNA polymerase subunit beta' (A7HNY1; by sequence model); rpoB, DNA-directed RNA polymerase subunit beta (A7HNY2; by sequence model)
- Festucopsis serpentini: rpoA, DNA-directed RNA polymerase subunit alpha (P93956; by sequence model)
- Fiji disease virus (isolate Sugarcane) (FDV): S1, RNA-directed RNA polymerase VP1 (Q8JYK1)
- Finegoldia magna (strain ATCC 29328 / DSM 20472 / WAL 2508) (Peptostreptococcus magnus): rpoZ, DNA-directed RNA polymerase subunit omega (B0S136; by sequence model); rpoC, DNA-directed RNA polymerase subunit beta' (B0S2E5; by sequence model)
- Fischerella muscicola: rpoC1, DNA-directed RNA polymerase subunit gamma (P42074; by similarity)
- Flavobacterium johnsoniae (strain ATCC 17061 / DSM 2064 / JCM 8514 / BCRC 14874 / CCUG 350202 / NBRC 14942 / NCIMB 11054 / UW101) (Cytophaga johnsonae): rpoB, DNA-directed RNA polymerase subunit beta (A5FIJ3; by sequence model); rpoC, DNA-directed RNA polymerase subunit beta' (A5FIJ4; by sequence model)
- Flavobacterium psychrophilum (strain ATCC 49511 / DSM 21280 / CIP 103535 / JIP02/86): rpoC, DNA-directed RNA polymerase subunit beta' (A6GYT9; by sequence model); rpoB, DNA-directed RNA polymerase subunit beta (A6GYU0; by sequence model); rpoA, DNA-directed RNA polymerase subunit alpha (A6GZ73; by sequence model)
- Foot-and-mouth disease virus (isolate -/Azerbaijan/A22-550/1965 serotype A) (FMDV): Genome polyprotein (P49303; by sequence model)
- Foot-and-mouth disease virus (isolate -/Brazil/C3Indaial/1971 serotype C) (FMDV): Genome polyprotein (P03310; by sequence model)
- Foot-and-mouth disease virus (isolate -/Germany/A5Westerwald/1951 serotype A) (FMDV): Genome polyprotein (P03307; by sequence model)
- Foot-and-mouth disease virus (isolate -/Germany/C1Oberbayen/1960 serotype C) (FMDV): Genome polyprotein (P15072; by sequence model)
- Foot-and-mouth disease virus (isolate Bovine/Brazil/A24Cruzeiro/1955 serotype A) (FMDV): Genome polyprotein (P03309; by sequence model)
- Foot-and-mouth disease virus (isolate Bovine/United Kingdom/A12Valle119/1932 serotype A) (FMDV): Genome polyprotein (P03308; by sequence model)
- Foot-and-mouth disease virus (isolate Swine/Taiwan/OTai/1997 serotype O) (FMDV): Genome polyprotein (Q6PMV1; by sequence model)
- Foot-and-mouth disease virus (strain A10/Holland/1961 serotype A) (FMDV): Genome polyprotein (P03306; by sequence model)
- Foot-and-mouth disease virus serotype Asia-1 (FMDV): Genome polyprotein (A2I7M2; by sequence model)
- Foot-and-mouth disease virus serotype O (FMDV): Genome polyprotein (P03305; by sequence model)
- Foot-and-mouth disease virus serotype SAT-2 (FMDV): Genome polyprotein (Q9Q2N9; by sequence model)
- Fowlpox virus (strain NVSL) (FPV): RPO18, DNA-directed RNA polymerase 18 kDa subunit (P21967); RPO19, DNA-directed RNA polymerase 19 kDa subunit (Q05569); OPG103, DNA-directed RNA polymerase 22 kDa subunit (Q85280; by similarity); RPO35, DNA-directed RNA polymerase 35 kDa subunit (Q9J540); RPO132, DNA-directed RNA polymerase 132 kDa polypeptide (Q9J544); OPG105, DNA-directed RNA polymerase 147 kDa polypeptide (Q9J593; by similarity); RPO7, DNA-directed RNA polymerase 7 kDa subunit (Q9J5A4); RPO30, DNA-directed RNA polymerase 30 kDa polypeptide (Q9J5C0)
- Foxtail mosaic virus: RNA replication protein (P22168; by sequence model)
- Francisella philomiragia subsp. philomiragia (strain ATCC 25017 / CCUG 19701 / FSC 153 / O#319-036): rpoB, DNA-directed RNA polymerase subunit beta (B0TX10; by sequence model); rpoC, DNA-directed RNA polymerase subunit beta' (B0TX11; by sequence model); rpoZ, DNA-directed RNA polymerase subunit omega (B0TZ05; by sequence model)
- Francisella tularensis subsp. holarctica (strain FTNF002-00 / FTA): rpoA1, DNA-directed RNA polymerase subunit alpha 1 (A7N9U9; by sequence model); rpoA2, DNA-directed RNA polymerase subunit alpha 2 (A7NAX2; by sequence model); rpoZ, DNA-directed RNA polymerase subunit omega (A7NDN9; by sequence model); rpoB, DNA-directed RNA polymerase subunit beta (A7NEC0; by sequence model)
- Francisella tularensis subsp. holarctica (strain LVS): rpoB, DNA-directed RNA polymerase subunit beta (Q2A1M7; by sequence model); rpoC, DNA-directed RNA polymerase subunit beta' (Q2A1M8; by sequence model); rpoZ, DNA-directed RNA polymerase subunit omega (Q2A273; by sequence model); rpoA2, DNA-directed RNA polymerase subunit alpha 2 (Q2A4H7; by sequence model); rpoA1, DNA-directed RNA polymerase subunit alpha 1 (Q2A5E5; by sequence model)
- Francisella tularensis subsp. holarctica (strain OSU18): rpoB, DNA-directed RNA polymerase subunit beta (Q0BKC5; by sequence model); rpoC, DNA-directed RNA polymerase subunit beta' (Q0BKC6; by sequence model); rpoZ, DNA-directed RNA polymerase subunit omega (Q0BKU5; by sequence model); rpoA2, DNA-directed RNA polymerase subunit alpha 2 (Q0BMV6; by sequence model); rpoA1, DNA-directed RNA polymerase subunit alpha 1 (Q0BNQ3; by sequence model)
- Francisella tularensis subsp. mediasiatica (strain FSC147): rpoZ, DNA-directed RNA polymerase subunit omega (B2SDK3; by sequence model); rpoB, DNA-directed RNA polymerase subunit beta (B2SFD6; by sequence model); rpoC, DNA-directed RNA polymerase subunit beta' (B2SFD7; by sequence model)
- Francisella tularensis subsp. novicida (strain ATCC 15482 / CCUG 33449 / U112): rpoA1, DNA-directed RNA polymerase subunit alpha 1 (A0Q4K8; by sequence model); rpoZ, DNA-directed RNA polymerase subunit omega (A0Q5J3; by sequence model); rpoA2, DNA-directed RNA polymerase subunit alpha 2 (A0Q7R6; by sequence model); rpoC, DNA-directed RNA polymerase subunit beta' (A0Q866; by sequence model); rpoB, DNA-directed RNA polymerase subunit beta (A0Q867; by sequence model)
- Francisella tularensis subsp. tularensis (strain FSC 198): rpoA2, DNA-directed RNA polymerase subunit alpha 2 (Q14GG5; by sequence model); rpoZ, DNA-directed RNA polymerase subunit omega (Q14IC5; by sequence model); rpoA1, DNA-directed RNA polymerase subunit alpha 1 (Q14J95; by sequence model); rpoC, DNA-directed RNA polymerase subunit beta' (Q14JT4; by sequence model); rpoB, DNA-directed RNA polymerase subunit beta (Q14JT5; by sequence model)
- Francisella tularensis subsp. tularensis (strain SCHU S4 / Schu 4): rpoA2, DNA-directed RNA polymerase subunit alpha 2 (Q5NF12; by sequence model); rpoZ, DNA-directed RNA polymerase subunit omega (Q5NGX3; by sequence model); rpoA1, DNA-directed RNA polymerase subunit alpha 1 (Q5NHU3; by sequence model); rpoC, DNA-directed RNA polymerase subunit beta' (Q5NID1; by sequence model); rpoB, DNA-directed RNA polymerase subunit beta (Q5NID2; by sequence model)
- Francisella tularensis subsp. tularensis (strain WY96-3418): rpoB, DNA-directed RNA polymerase subunit beta (A4IW99; by sequence model); rpoC, DNA-directed RNA polymerase subunit beta' (A4IWA0; by sequence model); rpoA2, DNA-directed RNA polymerase subunit alpha 2 (A4IWR6; by sequence model); rpoZ, DNA-directed RNA polymerase subunit omega (A4IZA2; by sequence model); rpoA1, DNA-directed RNA polymerase subunit alpha 1 (A4IZQ9; by sequence model)
- Frankia alni (strain DSM 45986 / CECT 9034 / ACN14a): rpoZ, DNA-directed RNA polymerase subunit omega (Q0RF85; by sequence model); rpoA, DNA-directed RNA polymerase subunit alpha (Q0RRP3; by sequence model); rpoC, DNA-directed RNA polymerase subunit beta' (Q0RRS9; by sequence model); rpoB, DNA-directed RNA polymerase subunit beta (Q0RRT0; by sequence model)
- Frankia casuarinae (strain DSM 45818 / CECT 9043 / HFP020203 / CcI3): rpoZ, DNA-directed RNA polymerase subunit omega (Q2J841; by sequence model); rpoA, DNA-directed RNA polymerase subunit alpha (Q2JFE8; by sequence model); rpoC, DNA-directed RNA polymerase subunit beta' (Q2JFI4; by sequence model); rpoB, DNA-directed RNA polymerase subunit beta (Q2JFI5; by sequence model)
- Frog virus 3 (isolate Goorha) (FV-3): FV3-062L, Putative DNA-directed RNA polymerase II subunit RPB2 homolog (Q6GZR3); FV3-008R, Putative DNA-directed RNA polymerase 008R (Q6GZW7)
- Fusobacterium nucleatum subsp. nucleatum (strain ATCC 25586 / DSM 15643 / BCRC 10681 / CIP 101130 / JCM 8532 / KCTC 2640 / LMG 13131 / VPI 4355): rpoA, DNA-directed RNA polymerase subunit alpha (Q8RE44; by sequence model); rpoB, DNA-directed RNA polymerase subunit beta (Q8RHI6; by sequence model); rpoC, DNA-directed RNA polymerase subunit beta' (Q8RHI7; by sequence model)
- Galdieria sulphuraria (Red alga): rpoC2, DNA-directed RNA polymerase subunit beta'' (P35018)
- Gallus gallus (Chicken): POLR3A, DNA-directed RNA polymerase III subunit RPC1 (Q5ZL98)
- Gelasinospora sp. (strain G114): Probable DNA-directed RNA polymerase (O03685; by sequence model)
- Geobacillus kaustophilus (strain HTA426): rpoZ, DNA-directed RNA polymerase subunit omega (Q5L0S7; by sequence model); rpoY, DNA-directed RNA polymerase subunit epsilon (Q5L141; by sequence model); rpoA, DNA-directed RNA polymerase subunit alpha (Q5L3R2; by sequence model); rpoC, DNA-directed RNA polymerase subunit beta' (Q5L404; by sequence model); rpoB, DNA-directed RNA polymerase subunit beta (Q5L405; by sequence model)
- Geobacillus sp. (strain WCH70): rpoY, DNA-directed RNA polymerase subunit epsilon (C5D830; by sequence model); rpoZ, DNA-directed RNA polymerase subunit omega (C5D8R2; by sequence model)
- Geobacillus stearothermophilus (strain DSM 13240 / CIP 106956 / 10): rpoY, DNA-directed RNA polymerase subunit epsilon (A0A0K2H5X8; by sequence model)
- Geobacillus thermodenitrificans (strain NG80-2): rpoB, DNA-directed RNA polymerase subunit beta (A4IJI1; by sequence model); rpoC, DNA-directed RNA polymerase subunit beta' (A4IJI2; by sequence model); rpoA, DNA-directed RNA polymerase subunit alpha (A4IJL4; by sequence model); rpoY, DNA-directed RNA polymerase subunit epsilon (A4ILU2; by sequence model)
- Geobacter metallireducens (strain ATCC 53774 / DSM 7210 / GS-15): rpoZ, DNA-directed RNA polymerase subunit omega (Q39T73; by sequence model); rpoA, DNA-directed RNA polymerase subunit alpha (Q39XX9; by sequence model); rpoC, DNA-directed RNA polymerase subunit beta' (Q39Y12; by sequence model); rpoB, DNA-directed RNA polymerase subunit beta (Q39Y13; by sequence model)
- Geobacter sp. (strain M21): rpoZ, DNA-directed RNA polymerase subunit omega (C6E2G6; by sequence model); rpoC, DNA-directed RNA polymerase subunit beta' (C6E4R3; by sequence model); rpoB, DNA-directed RNA polymerase subunit beta (C6E4R4; by sequence model)
- Geobacter sulfurreducens (strain ATCC 51573 / DSM 12127 / PCA): rpoB, DNA-directed RNA polymerase subunit beta (Q748Y6; by sequence model); rpoA, DNA-directed RNA polymerase subunit alpha (Q749B3; by sequence model); rpoZ, DNA-directed RNA polymerase subunit omega (Q74AW2; by sequence model)
- Geotalea daltonii (strain DSM 22248 / JCM 15807 / FRC-32) (Geobacter daltonii): rpoC, DNA-directed RNA polymerase subunit beta' (B9M6V1; by sequence model); rpoB, DNA-directed RNA polymerase subunit beta (B9M6V2; by sequence model); rpoZ, DNA-directed RNA polymerase subunit omega (B9M902; by sequence model)
- Geotalea uraniireducens (strain Rf4) (Geobacter uraniireducens): rpoZ, DNA-directed RNA polymerase subunit omega (A5G6A4; by sequence model); rpoB, DNA-directed RNA polymerase subunit beta (A5GAY1; by sequence model); rpoC, DNA-directed RNA polymerase subunit beta' (A5GAY2; by sequence model)
- Getah virus (GETV): Polyprotein P1234 (Q5Y389; by sequence model)
- Giardia intestinalis (Giardia lamblia): RPOA3, DNA-directed RNA polymerase III subunit RPC1 (P25202)
- Giardia lamblia virus (isolate Wang) (GLV): gag-pol, Probable RNA-directed RNA polymerase (Q67653)
- Gillisella ampelina (strain ATCC BAA-846 / DSM 112012 / S4) (Agrobacterium vitis): rpoZ, DNA-directed RNA polymerase subunit omega (B9JUN3; by sequence model); rpoB, DNA-directed RNA polymerase subunit beta (B9JVM8; by sequence model); rpoA, DNA-directed RNA polymerase subunit alpha (B9JVR1; by sequence model)
- Glaesserella parasuis serovar 5 (strain SH0165) (Haemophilus parasuis): rpoZ, DNA-directed RNA polymerase subunit omega (B8F5Q2; by sequence model); rpoB, DNA-directed RNA polymerase subunit beta (B8F741; by sequence model)
- Gloeobacter violaceus (strain ATCC 29082 / PCC 7421): rpoC2, DNA-directed RNA polymerase subunit beta' (Q7NDF7; by sequence model); rpoC1, DNA-directed RNA polymerase subunit gamma (Q7NDF8; by sequence model); rpoA, DNA-directed RNA polymerase subunit alpha (Q7NFF5; by sequence model); rpoB, DNA-directed RNA polymerase subunit beta (Q7NIA0; by sequence model); rpoZ, DNA-directed RNA polymerase subunit omega (Q7NK60; by sequence model)
- Gloeothece citriformis (strain PCC 7424) (Cyanothece sp. (strain PCC 7424)): rpoZ, DNA-directed RNA polymerase subunit omega (B7KF62; by sequence model); rpoC1, DNA-directed RNA polymerase subunit gamma (B7KK78; by sequence model)
- Gluconacetobacter diazotrophicus (strain ATCC 49037 / DSM 5601 / CCUG 37298 / CIP 103539 / LMG 7603 / PAl5): rpoA, DNA-directed RNA polymerase subunit alpha (A9H3I9; by sequence model); rpoC, DNA-directed RNA polymerase subunit beta' (A9H3S0; by sequence model); rpoZ, DNA-directed RNA polymerase subunit omega (A9HKY5; by sequence model)
- Gluconobacter oxydans (strain 621H) (Gluconobacter suboxydans): rpoB, DNA-directed RNA polymerase subunit beta (Q5FTX7; by sequence model); rpoC, DNA-directed RNA polymerase subunit beta' (Q5FTX8; by sequence model); rpoA, DNA-directed RNA polymerase subunit alpha (Q5FU07; by sequence model)
- Glycine max (Soybean) (Glycine hispida): rpoA, DNA-directed RNA polymerase subunit alpha (Q2PMQ3; by sequence model); rpoC2, DNA-directed RNA polymerase subunit beta'' (Q8HVY3; by sequence model); rpoC1, DNA-directed RNA polymerase subunit beta' (Q8HVY4; by sequence model); rpoB, DNA-directed RNA polymerase subunit beta (Q8HVY5; by sequence model)
- Gnetum parvifolium (Small-leaved jointfir) (Gnetum scandens var. parvifolium): rpoB, DNA-directed RNA polymerase subunit beta (A6BM50; by sequence model); rpoC1, DNA-directed RNA polymerase subunit beta' (A6BM51; by sequence model)
- Gossypium barbadense (Sea Island cotton) (Hibiscus barbadensis): rpoC2, DNA-directed RNA polymerase subunit beta'' (A0ZZ25; by sequence model); rpoC1, DNA-directed RNA polymerase subunit beta' (A0ZZ26; by sequence model); rpoB, DNA-directed RNA polymerase subunit beta (A0ZZ27; by sequence model); rpoA, DNA-directed RNA polymerase subunit alpha (A0ZZ67)
- Gossypium hirsutum (Upland cotton) (Gossypium mexicanum): rpoC1, DNA-directed RNA polymerase subunit beta' (Q2L8Z4; by sequence model); rpoC2, DNA-directed RNA polymerase subunit beta'' (Q2L8Z5; by sequence model); rpoB, DNA-directed RNA polymerase subunit beta (Q2L8Z9; by sequence model); rpoA, DNA-directed RNA polymerase subunit alpha (Q2L938; by sequence model)
- Gracilaria tenuistipitata var. liui (Red alga): rpoZ, Putative DNA-directed RNA polymerase subunit omega (Q6B8L8; by sequence model); rpoC2, DNA-directed RNA polymerase subunit beta'' (Q6B8R6; by sequence model); rpoC1, DNA-directed RNA polymerase subunit beta' (Q6B8R7; by sequence model); rpoB, DNA-directed RNA polymerase subunit beta (Q6B8R8; by sequence model); rpoA, DNA-directed RNA polymerase subunit alpha (Q6B8X4; by sequence model)
- Granulibacter bethesdensis (strain ATCC BAA-1260 / CGDNIH1): rpoA, DNA-directed RNA polymerase subunit alpha (Q0BUM6; by sequence model); rpoC, DNA-directed RNA polymerase subunit beta' (Q0BUQ5; by sequence model); rpoB, DNA-directed RNA polymerase subunit beta (Q0BUQ6; by sequence model)
- Grapevine chrome mosaic virus (GCMV) (Hungarian grapevine chrome mosaic virus): RNA1 polyprotein (P13025; by sequence model)
- Grapevine fanleaf virus (GFLV): RNA1 polyprotein (P29149; by sequence model)
- Grapevine fleck virus (isolate Italy/MT48) (GFkV): Non-structural replication polyprotein (Q8UZB6; by sequence model)
- Grapevine leafroll-associated virus 3 (isolate United States/NY1) (GLRaV-3) (Grapevine leafroll-associated closterovirus (isolate 109)): 1a-1b, Replicase polyprotein 1ab (O71189; by sequence model)
- Grapevine virus A (isolate Is 151) (GVA): ORF1, RNA replication protein (Q67704; by sequence model)
- Greasy grouper nervous necrosis virus (GGNNV) (Epinephelus tauvina nervous necrosis virus): RNA-directed RNA polymerase (Q993M1; by sequence model)
- Groundnut rosette virus (strain MC1) (GRV): ORF1-ORF2, RNA-directed RNA polymerase (Q67683; by sequence model)
- Guanarito mammarenavirus (isolate Human/Venezuela/NH-95551/1990) (GTOV): L, RNA-directed RNA polymerase L (Q6UY70; by sequence model)
- Guillardia theta (Cryptophyte) (Cryptomonas phi): rpoA, DNA-directed RNA polymerase subunit alpha (O46914; by sequence model); rpoZ, Putative DNA-directed RNA polymerase subunit omega (O78442); rpoC2, DNA-directed RNA polymerase subunit beta'' (O78483; by sequence model); rpoC1, DNA-directed RNA polymerase subunit beta' (O78484; by sequence model); rpoB, DNA-directed RNA polymerase subunit beta (O78485; by sequence model)
- Guizotia abyssinica (Niger) (Ramtilla): rpoC1, DNA-directed RNA polymerase subunit beta' (B2LMI1; by sequence model); rpoC2, DNA-directed RNA polymerase subunit beta'' (B2LMI2; by sequence model)
- Haemophilus ducreyi (strain 35000HP / ATCC 700724): rpoA, DNA-directed RNA polymerase subunit alpha (Q7VKF8; by sequence model); rpoZ, DNA-directed RNA polymerase subunit omega (Q7VKI2; by sequence model); rpoB, DNA-directed RNA polymerase subunit beta (Q7VKL7; by sequence model); rpoC, DNA-directed RNA polymerase subunit beta' (Q7VKL8; by sequence model)
- Haemophilus influenzae (strain 86-028NP): rpoZ, DNA-directed RNA polymerase subunit omega (Q4QJK4; by sequence model); rpoA, DNA-directed RNA polymerase subunit alpha (Q4QM97; by sequence model); rpoB, DNA-directed RNA polymerase subunit beta (Q4QN33; by sequence model); rpoC, DNA-directed RNA polymerase subunit beta' (Q4QN34; by sequence model)
- Haemophilus influenzae (strain ATCC 51907 / DSM 11121 / KW20 / Rd): rpoA, DNA-directed RNA polymerase subunit alpha (P43737; by sequence model); rpoB, DNA-directed RNA polymerase subunit beta (P43738; by sequence model); rpoC, DNA-directed RNA polymerase subunit beta' (P43739; by sequence model); rpoZ, DNA-directed RNA polymerase subunit omega (P43740)
- Haemophilus influenzae (strain PittEE): rpoB, DNA-directed RNA polymerase subunit beta (A5U9X8; by sequence model); rpoC, DNA-directed RNA polymerase subunit beta' (A5U9X9; by sequence model); rpoZ, DNA-directed RNA polymerase subunit omega (A5UBD9; by sequence model); rpoA, DNA-directed RNA polymerase subunit alpha (A5UDS2; by sequence model)
- Haemophilus influenzae (strain PittGG): rpoZ, DNA-directed RNA polymerase subunit omega (A5UFH3; by sequence model); rpoC, DNA-directed RNA polymerase subunit beta' (A5UH19; by sequence model); rpoB, DNA-directed RNA polymerase subunit beta (A5UH20; by sequence model); rpoA, DNA-directed RNA polymerase subunit alpha (A5UHV5; by sequence model)
- Hahella chejuensis (strain KCTC 2396): rpoZ, DNA-directed RNA polymerase subunit omega (Q2S8R3; by sequence model); rpoB, DNA-directed RNA polymerase subunit beta (Q2S905; by sequence model); rpoC, DNA-directed RNA polymerase subunit beta' (Q2S906; by sequence model); rpoA, DNA-directed RNA polymerase subunit alpha (Q2S937; by sequence model)
- Halalkalibacterium halodurans (strain ATCC BAA-125 / DSM 18197 / FERM 7344 / JCM 9153 / C-125) (Bacillus halodurans): rpoA, DNA-directed RNA polymerase subunit alpha (O50634; by sequence model); rpoY, DNA-directed RNA polymerase subunit epsilon (Q9K9I6; by sequence model); rpoZ, DNA-directed RNA polymerase subunit omega (Q9K9Y3); rpoC, DNA-directed RNA polymerase subunit beta' (Q9Z9M1; by sequence model); rpoB, DNA-directed RNA polymerase subunit beta (Q9Z9M2; by sequence model)
- Haloarcula marismortui (strain ATCC 43049 / DSM 3752 / JCM 8966 / VKM B-1809) (Halobacterium marismortui): rpo10, DNA-directed RNA polymerase subunit Rpo10 (P29199; by sequence model); rpo6, DNA-directed RNA polymerase subunit Rpo6 (P29200; by sequence model); rpo3, DNA-directed RNA polymerase subunit Rpo3 (Q00813; by sequence model); rpo1C, DNA-directed RNA polymerase subunit Rpo1C (Q5UZR5; by sequence model); rpo12, DNA-directed RNA polymerase subunit Rpo12 (Q5V1M2; by sequence model); rpo11, DNA-directed RNA polymerase subunit Rpo11 (Q5V2C7; by sequence model)
- Halobacterium salinarum (strain ATCC 29341 / DSM 671 / R1): rpo12, DNA-directed RNA polymerase subunit Rpo12 (B0R2Y0; by sequence model); rpo11, DNA-directed RNA polymerase subunit Rpo11 (B0R4B1; by sequence model); rpo3, DNA-directed RNA polymerase subunit Rpo3 (B0R4Y2; by sequence model); rpo10, DNA-directed RNA polymerase subunit Rpo10 (B0R4Y6; by sequence model); rpo6, DNA-directed RNA polymerase subunit Rpo6 (B0R4Y7; by sequence model); rpo1C, DNA-directed RNA polymerase subunit Rpo1C (B0R8D3; by sequence model); rpo1N, DNA-directed RNA polymerase subunit Rpo1N (B0R8D4; by sequence model); rpo2C, DNA-directed RNA polymerase subunit Rpo2C (B0R8D5; by similarity); rpo2N, DNA-directed RNA polymerase subunit Rpo2N (B0R8D6; by similarity); rpo5, DNA-directed RNA polymerase subunit Rpo5 (B0R8D7; by sequence model)
- Halobacterium salinarum (strain ATCC 700922 / JCM 11081 / NRC-1) (Halobacterium halobium): rpo1N, DNA-directed RNA polymerase subunit Rpo1N (P0CX02; by sequence model); rpo2C, DNA-directed RNA polymerase subunit Rpo2C (P0CX03; by similarity); rpo2N, DNA-directed RNA polymerase subunit Rpo2N (P0CX04; by similarity); rpo5, DNA-directed RNA polymerase subunit Rpo5 (P0CX06; by sequence model); rpo1C, DNA-directed RNA polymerase subunit Rpo1C (P0CX07; by sequence model); rpo6, DNA-directed RNA polymerase subunit Rpo6 (Q9HQJ0; by sequence model); rpo10, DNA-directed RNA polymerase subunit Rpo10 (Q9HQJ1; by sequence model); rpo3, DNA-directed RNA polymerase subunit Rpo3 (Q9HQJ4; by sequence model); rpo11, DNA-directed RNA polymerase subunit Rpo11 (Q9HR53; by sequence model); rpo12, DNA-directed RNA polymerase subunit Rpo12 (Q9HSG9; by sequence model)
- Halococcus morrhuae (Micrococcus morrhuae): rpo1N, DNA-directed RNA polymerase subunit Rpo1N (P15349; by sequence model); rpo1C, DNA-directed RNA polymerase subunit Rpo1C (P15353; by sequence model)
- Haloquadratum walsbyi (strain DSM 16790 / HBSQ001): rpo10, DNA-directed RNA polymerase subunit Rpo10 (Q18G60; by sequence model); rpo11, DNA-directed RNA polymerase subunit Rpo11 (Q18JI2; by sequence model); rpo12, DNA-directed RNA polymerase subunit Rpo12 (Q18KN3; by sequence model)
- Halorhodospira halophila (strain DSM 244 / SL1) (Ectothiorhodospira halophila (strain DSM 244 / SL1)): rpoA, DNA-directed RNA polymerase subunit alpha (A1WV97; by sequence model); rpoC, DNA-directed RNA polymerase subunit beta' (A1WVC8; by sequence model); rpoB, DNA-directed RNA polymerase subunit beta (A1WVC9; by sequence model); rpoZ, DNA-directed RNA polymerase subunit omega (A1WVN4; by sequence model)
- Halorubrum lacusprofundi (strain ATCC 49239 / DSM 5036 / JCM 8891 / ACAM 34): rpo10, DNA-directed RNA polymerase subunit Rpo10 (B9LPW4; by sequence model); rpo6, DNA-directed RNA polymerase subunit Rpo6 (B9LPW5; by sequence model); rpo12, DNA-directed RNA polymerase subunit Rpo12 (B9LTN3; by sequence model); rpo11, DNA-directed RNA polymerase subunit Rpo11 (B9LTT8; by sequence model)
- Hamiltonella defensa subsp. Acyrthosiphon pisum (strain 5AT): rpoZ, DNA-directed RNA polymerase subunit omega (C4K473; by sequence model); rpoB, DNA-directed RNA polymerase subunit beta (C4K4F1; by sequence model)
- Heartland virus (HTRV): L, RNA-directed RNA polymerase L (J3TRD1; by sequence model)
- Helianthus annuus (Common sunflower): rpoA, DNA-directed RNA polymerase subunit alpha (Q1KXS7; by sequence model); rpoC2, DNA-directed RNA polymerase subunit beta'' (Q1KXX0; by sequence model); rpoC1, DNA-directed RNA polymerase subunit beta' (Q1KXX1; by sequence model); rpoB, DNA-directed RNA polymerase subunit beta (Q1KXX2; by sequence model)
- Helicobacter acinonychis (strain Sheeba): rpoBC, Bifunctional DNA-directed RNA polymerase subunit beta-beta' (Q17VN6; by sequence model); rpoZ, DNA-directed RNA polymerase subunit omega (Q17Y32; by sequence model); rpoA, DNA-directed RNA polymerase subunit alpha (Q17ZB4; by sequence model)
- Helicobacter hepaticus (strain ATCC 51449 / 3B1): rpoA, DNA-directed RNA polymerase subunit alpha (Q7VGB9; by sequence model); rpoZ, DNA-directed RNA polymerase subunit omega (Q7VHY0; by sequence model); rpoBC, Bifunctional DNA-directed RNA polymerase subunit beta-beta' (Q7VJ82; by sequence model)
- Helicobacter pylori (strain ATCC 700392 / 26695) (Campylobacter pylori): rpoBC, Bifunctional DNA-directed RNA polymerase subunit beta-beta' (O25806; by sequence model); rpoA, DNA-directed RNA polymerase subunit alpha (P56001; by sequence model); rpoZ, DNA-directed RNA polymerase subunit omega (P60325)
- Helicobacter pylori (strain HPAG1): rpoA, DNA-directed RNA polymerase subunit alpha (Q1CRW7; by sequence model); rpoBC, Bifunctional DNA-directed RNA polymerase subunit beta-beta' (Q1CS68; by sequence model); rpoZ, DNA-directed RNA polymerase subunit omega (Q1CT94; by sequence model)
- Helicobacter pylori (strain J99 / ATCC 700824) (Campylobacter pylori J99): rpoZ, DNA-directed RNA polymerase subunit omega (P60326); rpoA, DNA-directed RNA polymerase subunit alpha (Q9ZJT5; by sequence model); rpoBC, Bifunctional DNA-directed RNA polymerase subunit beta-beta' (Q9ZK23; by sequence model)
- Helicobacter pylori (strain P12): rpoZ, DNA-directed RNA polymerase subunit omega (B6JM09; by sequence model)
- Helicobacter pylori (strain Shi470): rpoZ, DNA-directed RNA polymerase subunit omega (B2UT54; by sequence model); rpoBC, Bifunctional DNA-directed RNA polymerase subunit beta-beta' (B2UUV9; by sequence model)
- Helicosporidium sp. subsp. Simulium jonesii (Green alga): rpoA, DNA-directed RNA polymerase subunit alpha (Q2EEW7); rpoC1, DNA-directed RNA polymerase subunit beta' (Q2EEW9; by similarity); rpoC2, DNA-directed RNA polymerase subunit beta'' (Q2EEX0; by similarity); rpoB, DNA-directed RNA polymerase subunit beta (Q2EEX2)
- Helicoverpa armigera stunt virus (HaSV): Methyltransferase/helicase/RNA-directed RNA polymerase (Q67724)
- Heliobacterium modesticaldum (strain ATCC 51547 / Ice1): rpoB, DNA-directed RNA polymerase subunit beta (B0TC48; by sequence model); rpoC, DNA-directed RNA polymerase subunit beta' (B0TC49; by sequence model); rpoA, DNA-directed RNA polymerase subunit alpha (B0TC85; by sequence model); rpoZ, DNA-directed RNA polymerase subunit omega (B0TGS4; by sequence model)
- Helminthosporium victoriae virus-190S (Hv190SV): Probable RNA-directed RNA polymerase (O57044)
- Hendra virus (isolate Horse/Autralia/Hendra/1994): L, RNA-directed RNA polymerase L (O89344; by sequence model)
- Hepatitis C virus genotype 1a (isolate 1) (HCV): Genome polyprotein (P26664; by sequence model)
- Hepatitis C virus genotype 1b (isolate Con1) (HCV): Genome polyprotein (Q9WMX2; by sequence model)
- Hepatitis C virus genotype 1b (isolate HC-J1) (HCV): Genome polyprotein (Q03463; by sequence model)
- Hepatitis C virus genotype 1b (isolate HC-JT) (HCV): Genome polyprotein (Q00269; by sequence model)
- Hepatitis C virus genotype 1b (isolate HCR6) (HCV): Genome polyprotein (Q913V3; by sequence model)
- Hepatitis C virus genotype 1b (isolate Taiwan) (HCV): Genome polyprotein (P29846; by sequence model)
- Hepatitis C virus genotype 1b (strain HC-J4) (HCV): Genome polyprotein (O92972; by sequence model)
- Hepatitis C virus genotype 1c (isolate HC-G9) (HCV): Genome polyprotein (Q81754; by sequence model)
- Hepatitis C virus genotype 1c (isolate India) (HCV): Genome polyprotein (Q913D4; by sequence model)
- Hepatitis C virus genotype 2a (isolate JFH-1) (HCV): Genome polyprotein (Q99IB8; by sequence model)
- Hepatitis C virus genotype 2b (isolate HC-J8) (HCV): Genome polyprotein (P26661; by sequence model)
- Hepatitis C virus genotype 2b (isolate JPUT971017) (HCV): Genome polyprotein (Q9DHD6; by sequence model)
- Hepatitis C virus genotype 2c (isolate BEBE1) (HCV): Genome polyprotein (Q68749; by sequence model)
- Hepatitis C virus genotype 2k (isolate VAT96) (HCV): Genome polyprotein (Q9QAX1; by sequence model)
